Organism: Brucella melitensis biotype 2 (strain ATCC 23457)

Member: GTP 3',8-cyclase, gene moaA (BMEA_A0992), UniProt C0RIT4, EC 4.1.99.22
  GTP + AH2 + S-adenosyl-L-methionine = (8S)-3',8-cyclo-7,8-dihydroguanosine 5'-triphosphate + 5'-deoxyadenosine + L-methionine + A + H(+) [RHEA:49576]
  Cofactors: [4Fe-4S] cluster
  Evidence for the pathway: by sequence model
Member: Cyclic pyranopterin monophosphate synthase, gene moaC (BMEA_A1186), UniProt C0RJB2, EC 4.6.1.17
  (8S)-3',8-cyclo-7,8-dihydroguanosine 5'-triphosphate = cyclic pyranopterin phosphate + diphosphate [RHEA:49580]
  Function: Catalyzes the conversion of (8S)-3',8-cyclo-7,8-dihydroguanosine 5'-triphosphate to cyclic pyranopterin monophosphate (cPMP).
  Evidence for the pathway: by sequence model

Pathway: molybdopterin biosynthesis (cofactor biosynthesis) in Brucella melitensis biotype 2 (strain ATCC 23457).
